Organism: Rattus norvegicus
Source: CORUM
Purification: cosedimentation in solution
Reference: PMID 10887193

Subunits (15):
- Atp5f1a (ATP synthase F1 subunit alpha): ATP synthase subunit alpha, mitochondrial
- Atp5f1b (ATP synthase F1 subunit beta): ATP synthase subunit beta, mitochondrial
- Atp5f1c (ATP synthase F1 subunit gamma): ATP synthase subunit gamma, mitochondrial
- Atp5f1d (ATP synthase F1 subunit delta): ATP synthase subunit delta, mitochondrial
- Atp5f1e (ATP synthase F1 subunit epsilon): ATP synthase subunit epsilon, mitochondrial
- Atp5if1 (ATP synthase inhibitory factor subunit 1): ATPase inhibitor, mitochondrial
- Atp5mc1 (ATP synthase membrane subunit c locus 1): ATP synthase F
- Atp5me (ATP synthase membrane subunit e): ATP synthase subunit e, mitochondrial
- Atp5mf (ATP synthase membrane subunit f): ATP synthase subunit f, mitochondrial
- Atp5mg (ATP synthase membrane subunit G): ATP synthase subunit g, mitochondrial
- Atp5pb (ATP synthase peripheral stalk-membrane subunit b): ATP synthase F
- Atp5pd (ATP synthase peripheral stalk subunit d): ATP synthase subunit d, mitochondrial
- Atp5pf (ATP synthase peripheral stalk subunit F6): ATP synthase-coupling factor 6, mitochondrial
- mt-Atp6 (ATP synthase 6, mitochondrial): ATP synthase subunit a
- mt-Atp8 (ATP synthase 8, mitochondrial): ATP synthase protein 8

Complex: F0F1 ATP synthase, mitochondrial
Since the authors did not specify Atp5g, we used isoform Atp5g1.
Functions: purine nucleotide metabolic process; purine nucleobase metabolic process; phosphate-containing compound metabolic process; protein binding; mitochondrial inner membrane
